Complex: Box H/ACA ribonucleoprotein complex
Organism: Schizosaccharomyces pombe 972h-
Complex Portal accession: CPX-26592

Pseudouridine synthesis complex that converts uridine into pseudouridine at numerous specific sites within ribosomal RNAs (rRNAs) and spliceosomal small nuclear RNAs (snRNAs), isomerizing the uridine such that the ribose is subsequently attached to C5, instead of the normal N1. Pseudouridine residues may serve to stabilize the conformation of rRNAs.

Properties: Eukaryotic H/ACA RNAs contain a 5' hairpin followed by a single-stranded H box (ANANNA, where N is any nucleotide), and a 3' hairpin followed by a related ACA box. Each functional hairpin contains a large internal loop, called the pseudouridylation pocket, which is able to form a bipartite RNA duplex around the target uridine in substrates, hence determining the modification specificity.

Gene Ontology: box H/ACA snoRNP complex (GO:0031429); snoRNA guided rRNA pseudouridine synthesis (GO:0000454); pseudouridine synthase activity (GO:0009982)

Components:
- H/ACA box small nucleolar RNA (CHEBI:133336)
- cbf5 (H/ACA ribonucleoprotein complex subunit cbf5, UniProt O14007)
- gar1 (H/ACA ribonucleoprotein complex subunit gar1, UniProt Q06975)
- nhp2 (H/ACA ribonucleoprotein complex subunit nhp2, UniProt Q9P7H0)
- nop10 (H/ACA ribonucleoprotein complex subunit nop10, UniProt Q9P7M5)

EC: 5.4.99
Rhea reactions: RHEA:51124, RHEA:47036, RHEA 56644
Evidence: biological system reconstruction evidence based on inference from background scientific knowledge used in manual assertion (ECO:0005547)
References: PMID 10502409